# diacylglycerol kinase (CTP)
EC 2.7.1.174
Class: Transferases > Transferring phosphorus-containing groups > Phosphotransferases with an alcohol group as acceptor
Systematic name: CTP:1,2-diacyl-sn-glycerol 3-phosphotransferase
Also called: DAG kinase; CTP-dependent diacylglycerol kinase; diglyceride kinase (ambiguous); DGK1 (gene name); diacylglycerol kinase (CTP dependent)

[Reaction]
  CTP + 1,2-diacyl-sn-glycerol = CDP + 1,2-diacyl-sn-glycerol 3-phosphate

[Reactions in KEGG]
  CTP + 1,2-Diacyl-sn-glycerol <=> CDP + Phosphatidate (R09944)

[Substrates]
  CTP; 1,2-diacyl-sn-glycerol

[Products]
  CDP; 1,2-diacyl-sn-glycerol 3-phosphate

[Pathways]
  Glycerophospholipid metabolism (map00564)
  Metabolic pathways (map01100)
  Biosynthesis of secondary metabolites (map01110)

[Comment]
  Requires Ca2+ or Mg2+ for activity. Involved in synthesis of membrane phospholipids and the neutral lipid triacylglycerol. Unlike the diacylglycerol kinases from bacteria, plants, and animals [cf. EC 2.7.1.107, diacylglycerol kinase (ATP)], the enzyme from Saccharomyces cerevisiae utilizes CTP. The enzyme can also use dCTP, but not ATP, GTP or UTP.

[Orthologs]
  diacylglycerol kinase (CTP) (DGK1, K16368): budding yeast DGK1

[History]
  EC 2.7.1.174 created 2012, modified 2013

[References]
  Han GS et al. An unconventional diacylglycerol kinase that regulates phospholipid synthesis and nuclear membrane growth. J Biol Chem 283:20433-42 (2008) PMID:18458075
  Han GS et al. Characterization of the yeast DGK1-encoded CTP-dependent diacylglycerol kinase. J Biol Chem 283:20443-53 (2008) PMID:18458076
  Fakas S et al. DGK1-encoded diacylglycerol kinase activity is required for phospholipid synthesis during growth resumption from stationary phase in Saccharomyces cerevisiae. J Biol Chem 286:1464-74 (2011) PMID:21071438
